Organism: Homo sapiens
Source: miRTarBase
Content: experimentally tested microRNA to target interactions; genes are those of the organism named

Repressed targets with strong evidence (4):
- TENT5C (terminal nucleotidyltransferase 5C): ELISA, Immunofluorescence, Luciferase reporter assay, qRT-PCR, Western blotting (site AAUCUAACCUGCU); PMID 31915414
- CDKN1A (cyclin dependent kinase inhibitor 1A): qRT-PCR, Luciferase reporter assay, Western blot; PMID 20190813
- IGF2R (insulin like growth factor 2 receptor): Reporter assay; PMID 18602895
- TLE1 (TLE family member 1, transcriptional corepressor): Luciferase reporter assay, Western blot (site aggattgaggaacggaatctgcc, aggattgaggaacggcctctctt); PMID 23175432

Weak evidence from HITS-CLIP, PMID 19536157 (3):
CHSY1, MT1A, QSER1

Weak evidence from HITS-CLIP, PMID 23313552 (8):
BHMT2, GDF5-AS1, GPRIN3, LSM3, MSRB2, MTA1, RNF19B, WASL

Weak evidence from HITS-CLIP, PMID 23824327 (4):
- ATP1B4 (ATPase Na+/K+ transporting family member beta 4)
- RNF11 (ring finger protein 11)
- SIX6 (SIX homeobox 6)
- TRIM10 (tripartite motif containing 10)

Weak evidence from HITS-CLIP, PMID 27418678 (1):
TMEM245

Weak evidence from HITS-CLIP, PMID 28735896 (1):
- SLC2A6 (solute carrier family 2 member 6)

Weak evidence from PAR-CLIP, PMID 20371350 (10):
- SEPHS1 (selenophosphate synthetase 1)
- DCAF7 (DDB1 and CUL4 associated factor 7)
- TMCC1 (transmembrane and coiled-coil domain family 1)
- RPS14 (ribosomal protein S14)
- ORC4 (origin recognition complex subunit 4)
- ZNF805 (zinc finger protein 805)
- PTBP1 (polypyrimidine tract binding protein 1)
- CBX3 (chromobox 3)
- MTRNR2L9 (MT-RNR2 like 9 (pseudogene))
- FAM229B (family with sequence similarity 229 member B)

Weak evidence from PAR-CLIP, PMID 21572407 (5):
- HOXC8 (homeobox C8)
- ATXN1 (ataxin 1)
- PITPNC1 (phosphatidylinositol transfer protein cytoplasmic 1)
- ENOX2 (ecto-NOX disulfide-thiol exchanger 2)
- ADH4 (alcohol dehydrogenase 4 (class II), pi polypeptide)

Weak evidence from PAR-CLIP, PMID 22012620 (1):
DPYSL2

Weak evidence from PAR-CLIP, PMID 22100165 (1):
RBM3

Weak evidence from PAR-CLIP, PMID 23446348 (8):
PEX26, SFTPB, ELF4, MRPL17, ENPP6, ZNF85, GPR155, XKR7

Weak evidence from PAR-CLIP, PMID 23592263 (42):
- B4GALT7 (beta-1,4-galactosyltransferase 7)
- CASP2 (caspase 2)
- CELF1 (CUGBP Elav-like family member 1)
- COPS7B (COP9 signalosome subunit 7B)
- DDX4 (DEAD-box helicase 4)
- DNAJC15 (DnaJ heat shock protein family (Hsp40) member C15)
- EMSY (EMSY transcriptional repressor, BRCA2 interacting)
- ENPP5 (ectonucleotide pyrophosphatase/phosphodiesterase family member 5)
- ERG28 (ergosterol biosynthesis 28 homolog)
- F2RL3 (F2R like thrombin or trypsin receptor 3)
- FASTK (Fas activated serine/threonine kinase)
- FEM1A (fem-1 homolog A)
- GNL1 (G protein nucleolar 1)
- GRIN2A (glutamate ionotropic receptor NMDA type subunit 2A)
- HDGF (heparin binding growth factor)
- KCTD2 (potassium channel tetramerization domain containing 2)
- KLF3 (KLF transcription factor 3)
- LAMA4 (laminin subunit alpha 4)
- MAPKBP1 (mitogen-activated protein kinase binding protein 1)
- MEMO1 (mediator of cell motility 1)
- MMS22L (MMS22 like, DNA repair protein)
- MRPS27 (mitochondrial ribosomal protein S27)
- NECAB3 (N-terminal EF-hand calcium binding protein 3)
- PATL1 (PAT1 homolog 1, processing body mRNA decay factor)
- PGAM4 (phosphoglycerate mutase family member 4)
- PPAN-P2RY11 (PPAN-P2RY11 readthrough)
- PRELP (proline and arginine rich end leucine rich repeat protein)
- RAB5C (RAB5C, member RAS oncogene family)
- RPL30 (ribosomal protein L30)
- SH3PXD2A (SH3 and PX domains 2A)
- SLC35F6 (solute carrier family 35 member F6)
- SMAD5 (SMAD family member 5)
- SRSF3 (serine and arginine rich splicing factor 3)
- TBPL1 (TATA-box binding protein like 1)
- THBS1 (thrombospondin 1)
- TPD52L2 (TPD52 like 2)
- TRPV2 (transient receptor potential cation channel subfamily V member 2)
- TSPAN1 (tetraspanin 1)
- TSPAN6 (tetraspanin 6)
- UCHL5 (ubiquitin C-terminal hydrolase L5)
- ZDHHC6 (zDHHC palmitoyltransferase 6)
- ZSCAN29 (zinc finger and SCAN domain containing 29)

Weak evidence from PAR-CLIP, PMID 26701625 (13):
- ANKS1A (ankyrin repeat and sterile alpha motif domain containing 1A)
- BTG2 (BTG anti-proliferation factor 2)
- C1orf50 (chromosome 1 open reading frame 50)
- C22orf39 (chromosome 22 open reading frame 39)
- HOXA7 (homeobox A7)
- KCNK5 (potassium two pore domain channel subfamily K member 5)
- MT1E (metallothionein 1E)
- PGAM1 (phosphoglycerate mutase 1)
- PLK1 (polo like kinase 1)
- RHOG (ras homolog family member G)
- SCN4B (sodium voltage-gated channel beta subunit 4)
- SGTA (small glutamine rich tetratricopeptide repeat co-chaperone alpha)
- SLC7A1 (solute carrier family 7 member 1)

Weak evidence from PAR-CLIP, PMID 27292025 (2):
AIDA PRPS1

microRNA: hsa-miR-657
